Valine, leucine and isoleucine biosynthesis in an organism that the file does not name
Subsystem of OptFlux repository model iCyj826, a genome-scale metabolic model of an organism that the file does not name. It holds 16 reactions and 10 genes.
The model file names no subsystems; reactions are grouped by the subsystem or pathway that their identifiers have in BiGG, VMH, KEGG or MetaCyc, so a group may be only a fragment of its pathway.

reaction | equation | compartment | EC | gene rule | PMID
rxn02749: (R)-2-Methylmalate hydro-lyase | D-Citramalate <=> H2O + Citraconate | cytosol | 4.2.1.35 | Cyan7822_1145 and Cyan7822_4259 | -
rxn02751: 2-methylmaleate hydro-lyase | H2O + Citraconate <=> D-erythro-3-Methylmalate | cytosol | 4.2.1.35 | Cyan7822_1145 and Cyan7822_4259 | -
rxn00735: erythro methyl malate dehydrogenase | NAD + D-erythro-3-Methylmalate => NADH + CO2 + 2-Oxobutyrate | cytosol | 1.1.1.85 | Cyan7822_3255 | -
rxn08043: 2-aceto-2-hydroxybutanoate synthase | Pyruvate + H+ + 2-Oxobutyrate => CO2 + 2-Aceto-2-hydroxybutanoate | cytosol | 2.2.1.6 | Cyan7822_5298 and Cyan7822_0349 and Cyan7822_2835 | -
rxn03436: (S)-2-Aceto-2-hydroxybutanoate:NADP+ oxidoreductase (isomerizing) | 2-Aceto-2-hydroxybutanoate <=> (R)-3-Hydroxy-3-methyl-2-oxopentanoate | cytosol | 1.1.1.86 | Cyan7822_0132 | -
rxn03435: (R)-2,3-Dihydroxy-3-methylpentanoate:NADP+ oxidoreductase | H+ + NADPH + (R)-3-Hydroxy-3-methyl-2-oxopentanoate => NADP + 2,3-Dihydroxy-3-methylvalerate | cytosol | 1.1.1.86 | Cyan7822_0132 | -
rxn03437: (R)-2,3-Dihydroxy-3-methylpentanoate hydro-lyase | 2,3-Dihydroxy-3-methylvalerate => H2O + 3MOP | cytosol | 4.2.1.9 | Cyan7822_2212 | -
rxn02749b: (R)-2-Ethylmalate hydro-lyase | 2-Ethyl-2-hydroxysuccinate <=> H2O + cpd2e2be | cytosol | 4.2.1.35 | Cyan7822_1145 and Cyan7822_4259 | -
rxn02751b: 2-Ethylmaleate hydro-lyase | H2O + cpd2e2be <=> 2-Ethyl-3-hydroxysuccinate | cytosol | 4.2.1.35 | Cyan7822_1145 and Cyan7822_4259 | -
rxn00902: 3-Carboxy-3-hydroxy-4-methylpentanoate 3-methyl-2-oxobutanoate-lyase | H2O + Acetyl-CoA + 3-Methyl-2-oxobutanoate => H+ + CoA + 2-Isopropylmalate | cytosol | 2.3.3.13 | (Cyan7822_4356) or (Cyan7822_4956) | -
rxn02789: 2-Isopropylmalate hydro-lyase | 2-Isopropylmalate <=> H2O + 2-Isopropylmaleate | cytosol | 4.2.1.33 | Cyan7822_1145 and Cyan7822_4259 | -
rxn02811: 3-Isopropylmalate hydro-lyase | 3-Isopropylmalate <=> H2O + 2-Isopropylmaleate | cytosol | 4.2.1.33 | Cyan7822_1145 and Cyan7822_4259 | -
rxn03062: 3-Isopropylmalate:NAD+ oxidoreductase | NAD + 3-Isopropylmalate => NADH + H+ + 2-isopropyl-3-oxosuccinate | cytosol | 1.1.1.85 | Cyan7822_3255 | -
rxn01208: 2-Oxo-4-methyl-3-carboxypentanoate decarboxylation | H+ + 2-isopropyl-3-oxosuccinate => CO2 + 4MOP | cytosol | - | - | -
rxn03068: (R)-2,3-Dihydroxy-3-methylbutanoate:NADP+ oxidoreductase | H+ + NADPH + 2-Oxo-3-hydroxyisovalerate => NADP + 2,3-Dihydroxy-isovalerate | cytosol | 1.1.1.86 | Cyan7822_0132 | -
rxn05109: Citramalate synthase | H2O + Pyruvate + Acetyl-CoA => H+ + CoA + Citramalate | cytosol | 2.3.1.182 | Cyan7822_4356 or Cyan7822_4956 | -

Genes: Cyan7822_1145, Cyan7822_4259, Cyan7822_3255, Cyan7822_4356, Cyan7822_4956, Cyan7822_0132, Cyan7822_2212, Cyan7822_5298, Cyan7822_0349, Cyan7822_2835